Subunit: AQP5
Organism: Homo sapiens

Complexes listed under this subunit:
1. AQP5 x4 [PDB; PDB:5c5x, PDB:3d9s, PDB:7stc, PDB:5dye]